MNXR200385: reaction in the MetaNetX namespace

Reaction: (L-aspartyl)adenylate (MNXM59321) + tRNAAsn (MNXM90665) = AMP (MNXM728294) + an L-aspartyl-[tRNAAsx] (MNXM730164)
Not balanced or not checked.
Compounds:
- (L-aspartyl)adenylate (MNXM59321; metacycM:CPD0-915), C14H18N6O10P, charge -1, SMILES NC1=NC=NC2=C1N=CN2[C@@H]1O[C@H](COP(=O)([O-])OC(=O)[C@@H]([NH3+])CC(=O)[O-])[C@@H](O)[C@H]1O
- tRNAAsn (MNXM90665; metacycM:ASN-tRNAs), C28H34N11O21P3*, charge -3, SMILES [*]OP(=O)([O-])OC[C@H]1O[C@@H](N2C=CC(N)=NC2=O)[C@H](O)[C@@H]1OP(=O)([O-])OC[C@H]1O[C@@H](N2C=CC(N)=NC2=O)[C@H](O)[C@@H]1OP(=O)([O-])OC[C@H]1O[C@@H](N2C=NC3=C(N)N=CN=C32)[C@H](O)[C@@H]1O
- AMP (MNXM728294; chebi:456215), C10H12N5O7P, charge -2, SMILES NC1=NC=NC2=C1N=CN2[C@@H]1O[C@H](COP(=O)([O-])[O-])[C@@H](O)[C@H]1O
- an L-aspartyl-[tRNAAsx] (MNXM730164; metacycM:ASPARTYL-ASX-TRNAS), C32H39N12O24P3*, charge -3, SMILES [*]OP(=O)([O-])OC[C@H]1O[C@@H](N2C=CC(N)=NC2=O)[C@H](O)[C@@H]1OP(=O)([O-])OC[C@H]1O[C@@H](N2C=CC(N)=NC2=O)[C@H](O)[C@@H]1OP(=O)([O-])OC[C@H]1O[C@@H](N2C=NC3=C(N)N=CN=C32)[C@H](OC(=O)[C@@H]([NH3+])CC(=O)[O-])[C@@H]1O

The same reaction in each source database:
- MetaCyc RXN-23914: (L-aspartyl)adenylate + tRNAAsn => an L-aspartyl-[tRNAAsn] + AMP + H+
